ETS2 (ETS proto-oncogene 2, transcription factor)
Homo sapiens, PhosphoSitePlus regulatory sites

Protein type: DNA-binding; Oncoprotein; Transcription factor
UniProt: P15036

Modified sites with a known effect (4):
- T72 phosphorylation: NCELPLLtPCSKAVM | function: activity, induced | process: cell cycle regulation; cell differentiation, induced; apoptosis, inhibited; transcription, induced; transcription, altered | note: T-cell development; GSK3B transactivation | PMID 12628005; 15217985; 21441955; 22128184; 8552081
- S220 phosphorylation: PKGGLLDsMCPASTP | function: protein degradation | note: CDK10 mediated degradation | PMID 24218572; 26871468
- S225 phosphorylation: LDSMCPAsTPSVLSS | function: protein degradation | note: CDK10 mediated degradation | PMID 24218572; 26871468
- S248 phosphorylation: KSRLSSVsVTYCSVS | domain Ets1_N_flank | function: protein degradation | note: CDK10 mediated degradation | PMID 26871468
